A pathway curated in 474 organisms.

Members:
- Phosphatidylserine decarboxylase proenzyme, mitochondrial (EC 4.1.1.65), 6 proteins: a 1,2-diacyl-sn-glycero-3-phospho-L-serine + H(+) = a 1,2-diacyl-sn-glycero-3-phosphoethanolamine + CO2

Sub-pathway: phosphatidylethanolamine from CDP-diacylglycerol
Step 1 of 2:
- CDP-diacylglycerol--serine O-phosphatidyltransferase (EC 2.7.8.8), 3 proteins: a CDP-1,2-diacyl-sn-glycerol + L-serine = a 1,2-diacyl-sn-glycero-3-phospho-L-serine + CMP + H(+)
- L-serine--phosphatidylethanolamine / L-serine--phosphatidylcholine phosphatidyltransferase (EC 2.7.8.29), 1 protein: a 1,2-diacyl-sn-glycero-3-phosphoethanolamine + L-serine = a 1,2-diacyl-sn-glycero-3-phospho-L-serine + ethanolamine; a 1,2-diacyl-sn-glycero-3-phosphocholine + L-serine = a 1,2-diacyl-sn-glycero-3-phospho-L-serine + choline
- CDP-diacylglycerol--serine O-phosphatidyltransferase 1 (EC 2.7.8.8), 1 protein: a CDP-1,2-diacyl-sn-glycerol + L-serine = a 1,2-diacyl-sn-glycero-3-phospho-L-serine + CMP + H(+)
- CDP-diacylglycerol--serine O-phosphatidyltransferase 2 (EC 2.7.8.8), 1 protein: a CDP-1,2-diacyl-sn-glycerol + L-serine = a 1,2-diacyl-sn-glycero-3-phospho-L-serine + CMP + H(+)
- CDP-diacylglycerol--serine O-phosphatidyltransferase 3 (EC 2.7.8.8), 1 protein: a CDP-1,2-diacyl-sn-glycerol + L-serine = a 1,2-diacyl-sn-glycero-3-phospho-L-serine + CMP + H(+)
- CDP-diacylglycerol--serine O-phosphatidyltransferase PssA (EC 2.7.8.8), 1 protein: a CDP-1,2-diacyl-sn-glycerol + L-serine = a 1,2-diacyl-sn-glycero-3-phospho-L-serine + CMP + H(+)
Step 2 of 2:
- Phosphatidylserine decarboxylase proenzyme (EC 4.1.1.65), 452 proteins: a 1,2-diacyl-sn-glycero-3-phospho-L-serine + H(+) = a 1,2-diacyl-sn-glycero-3-phosphoethanolamine + CO2
- Phosphatidylserine decarboxylase proenzyme 1, mitochondrial (EC 4.1.1.65), 7 proteins: a 1,2-diacyl-sn-glycero-3-phospho-L-serine + H(+) = a 1,2-diacyl-sn-glycero-3-phosphoethanolamine + CO2
- Phosphatidylserine decarboxylase proenzyme 2 (EC 4.1.1.65), 6 proteins: a 1,2-diacyl-sn-glycero-3-phospho-L-serine + H(+) = a 1,2-diacyl-sn-glycero-3-phosphoethanolamine + CO2
- Phosphatidylserine decarboxylase proenzyme 3 (EC 4.1.1.65), 2 proteins: a 1,2-diacyl-sn-glycero-3-phospho-L-serine + H(+) = a 1,2-diacyl-sn-glycero-3-phosphoethanolamine + CO2
- Phosphatidylserine decarboxylase proenzyme, mitochondrial (EC 4.1.1.65), 1 protein: a 1,2-diacyl-sn-glycero-3-phospho-L-serine + H(+) = a 1,2-diacyl-sn-glycero-3-phosphoethanolamine + CO2
- Phosphatidylserine decarboxylase proenzyme 2, mitochondrial (EC 4.1.1.65), 1 protein: a 1,2-diacyl-sn-glycero-3-phospho-L-serine + H(+) = a 1,2-diacyl-sn-glycero-3-phosphoethanolamine + CO2
- Phosphatidylserine decarboxylase proenzyme 1 (EC 4.1.1.65), 1 protein: a 1,2-diacyl-sn-glycero-3-phospho-L-serine + H(+) = a 1,2-diacyl-sn-glycero-3-phosphoethanolamine + CO2
- Phosphatidylserine decarboxylase 2 proenzyme (EC 4.1.1.65), 1 protein: a 1,2-diacyl-sn-glycero-3-phospho-L-serine + H(+) = a 1,2-diacyl-sn-glycero-3-phosphoethanolamine + CO2

Sub-pathway: phosphatidylethanolamine from ethanolamine
Step 1 of 3:
- Choline kinase alpha (EC 2.7.1.32, 2.7.1.82), 3 proteins: choline + ATP = phosphocholine + ADP + H(+); ethanolamine + ATP = phosphoethanolamine + ADP + H(+); L-tyrosyl-[protein] + ATP = O-phospho-L-tyrosyl-[protein] + ADP + H(+)
- Choline/ethanolamine kinase (EC 2.7.1.32, 2.7.1.82), 3 proteins: choline + ATP = phosphocholine + ADP + H(+); ethanolamine + ATP = phosphoethanolamine + ADP + H(+)
- Ethanolamine kinase 2 (EC 2.7.1.82), 3 proteins: ethanolamine + ATP = phosphoethanolamine + ADP + H(+)
- Probable ethanolamine kinase (EC 2.7.1.82), 2 proteins: ethanolamine + ATP = phosphoethanolamine + ADP + H(+)
- Ethanolamine kinase 1 (EC 2.7.1.82), 2 proteins: ethanolamine + ATP = phosphoethanolamine + ADP + H(+)
- Ethanolamine kinase (EC 2.7.1.82), 2 proteins: ethanolamine + ATP = phosphoethanolamine + ADP + H(+)
- Choline kinase A2 (EC 2.7.1.32, 2.7.1.82), 1 protein: choline + ATP = phosphocholine + ADP + H(+); ethanolamine + ATP = phosphoethanolamine + ADP + H(+)
- Probable ethanolamine kinase A (EC 2.7.1.82), 1 protein: ethanolamine + ATP = phosphoethanolamine + ADP + H(+)
- Probable ethanolamine kinase B (EC 2.7.1.82), 1 protein: ethanolamine + ATP = phosphoethanolamine + ADP + H(+)
Step 2 of 3:
- Ethanolamine-phosphate cytidylyltransferase (EC 2.7.7.14), 7 proteins: phosphoethanolamine + CTP + H(+) = CDP-ethanolamine + diphosphate
- Probable ethanolamine-phosphate cytidylyltransferase (EC 2.7.7.14), 2 proteins: phosphoethanolamine + CTP + H(+) = CDP-ethanolamine + diphosphate
Step 3 of 3:
- Choline/ethanolaminephosphotransferase 1 (EC 2.7.8.1, 2.7.8.2, 2.7.8.22), 6 proteins: CDP-ethanolamine + a 1,2-diacyl-sn-glycerol = a 1,2-diacyl-sn-glycero-3-phosphoethanolamine + CMP + H(+); CDP-choline + a 1,2-diacyl-sn-glycerol = a 1,2-diacyl-sn-glycero-3-phosphocholine + CMP + H(+); 1-O-alkyl-2-acyl-sn-glycerol + CDP-choline = a 1-O-alkyl-2-acyl-sn-glycero-3-phosphocholine + CMP + H(+); a 1-O-(1Z-alkenyl)-2-acyl-sn-glycerol + CDP-choline = a 1-O-(1Z-alkenyl)-2-acyl-sn-glycero-3-phosphocholine + CMP + H(+); 1,2-dioctanoyl-sn-glycerol + CDP-choline = 1,2-dioctanoyl-sn-glycero-3-phosphocholine + CMP + H(+); 1,2-didecanoyl-sn-glycerol + CDP-choline = 1,2-didecanoyl-sn-glycero-3-phosphocholine + CMP + H(+); CDP-choline + 1,2-di-(9Z-octadecenoyl)-sn-glycerol = 1,2-di-(9Z-octadecenoyl)-sn-glycero-3-phosphocholine + CMP + H(+); 1-hexadecanoyl-2-(9Z-octadecenoyl)-sn-glycerol + CDP-choline = 1-hexadecanoyl-2-(9Z-octadecenoyl)-sn-glycero-3-phosphocholine + CMP + H(+); CDP-ethanolamine + 1,2-di-(9Z-octadecenoyl)-sn-glycerol = 1,2-di-(9Z-octadecenoyl)-sn-glycero-3-phosphoethanolamine + CMP + H(+); 1-hexadecanoyl-2-(9Z-octadecenoyl)-sn-glycerol + CDP-ethanolamine = 1-hexadecanoyl-2-(9Z-octadecenoyl)-sn-glycero-3-phosphoethanolamine + CMP + H(+); 1-hexadecanoyl-2-(4Z,7Z,10Z,13Z,16Z,19Z-docosahexaenoyl)-sn-glycerol + CDP-choline = 1-hexadecanoyl-2-(4Z,7Z,10Z,13Z,16Z,19Z-docosahexaenoyl)-sn-glycero-3-phosphocholine + CMP + H(+); 1,2-di-(9Z-hexadecenoyl)-sn-glycerol + CDP-choline = 1,2-di-(9Z-hexadecenoyl)-sn-glycero-3-phosphocholine + CMP + H(+); 1,2-di-(9Z-hexadecenoyl)-sn-glycerol + CDP-ethanolamine = 1,2-di-(9Z-hexadecenoyl)-sn-glycero-3-phosphoethanolamine + CMP + H(+); 1-O-hexadecyl-2-acetyl-sn-glycerol + CDP-choline = 1-O-hexadecyl-2-acetyl-sn-glycero-3-phosphocholine + CMP + H(+); 1-O-hexadecyl-2-(5Z,8Z,11Z,14Z-eicosatetraenoyl)-sn-glycerol + CDP-choline = 1-O-hexadecyl-2-(5Z,8Z,11Z,14Z)-eicosatetraenoyl-sn-glycero-3-phosphocholine + CMP + H(+)
- Ethanolaminephosphotransferase 1 (EC 2.7.8.1), 4 proteins: CDP-ethanolamine + a 1,2-diacyl-sn-glycerol = a 1,2-diacyl-sn-glycero-3-phosphoethanolamine + CMP + H(+); 1-O-alkyl-2-acyl-sn-glycerol + CDP-ethanolamine = a 1-O-alkyl-2-acyl-sn-glycero-3-phosphoethanolamine + CMP + H(+)
- Choline/ethanolaminephosphotransferase 1 (EC 2.7.8.1, 2.7.8.2), 2 proteins: CDP-ethanolamine + a 1,2-diacyl-sn-glycerol = a 1,2-diacyl-sn-glycero-3-phosphoethanolamine + CMP + H(+); CDP-choline + a 1,2-diacyl-sn-glycerol = a 1,2-diacyl-sn-glycero-3-phosphocholine + CMP + H(+)
- Choline/ethanolaminephosphotransferase 2 (EC 2.7.8.1, 2.7.8.2), 1 protein: CDP-ethanolamine + a 1,2-diacyl-sn-glycerol = a 1,2-diacyl-sn-glycero-3-phosphoethanolamine + CMP + H(+); CDP-choline + a 1,2-diacyl-sn-glycerol = a 1,2-diacyl-sn-glycero-3-phosphocholine + CMP + H(+)

Pathway: phosphatidylethanolamine biosynthesis (phospholipid metabolism).
